Chromosome-level genome for Toxicodendron vernicifluum provides crucial insights into Anacardiaceae evolution and urushiol biosynthesis
The chromosome-level genome for Toxicodendron vernicifluum provides crucial insights into Anacardiaceae evolution and urushiol biosynthesis. Guoqing Bai, et al. iScience. 2022 Jul 15;25(7):104512. PMC9207680, F3

Insights into urushiol biosynthesis(A) Putative biosynthetic pathway of urushiols in lacquer tree. Enzymes involved at each step of the volatile terpenoid biosynthesis pathway are shown in black. Relative expression profiles of genes implicated in volatile lipid acid and derivative chalcone biosynthesis among lacquer cultivars (TV, the wild lacquer; HoM, Hongmao Guizhou; DHP, Dahongpao; GBC, Gaobachi; HuM, Huangmao Guizhou) are presented as heatmaps.(B) Syntenic analysis among T. vernicifluum and M. indica. Top: Syntenic analysis of T. vernicifluum chr.6, and mango chr. 3, chr. 7, and chr.14. Bottom: Syntenic analysis of T. vernicifluum chr.13 and mango chr. 19. Co-synteny regions are linked with gray belts.(C) Phylogenetic relationships of TvPKSs of T. vernicifluum. The protein sequences were aligned by Clustal X and generated the phylogenetic tree using MEGA 11.0 by the maximum likelihood method. The PKS family members were classified into three groups, which are denoted by differently colored branches.(D) The protein-protein interaction network of TvPKS by cytoscape.
